Carbon fixation pathways in prokaryotes (SABIO-RK pathway)
Class: Energy Metabolism

1. ATP + Formate + 5,6,7,8-Tetrahydrofolate <-> ADP + Phosphate + 10-Formyltetrahydrofolate
   formate---tetrahydrofolate ligase (EC 6.3.4.3): Leishmania major FTHS (Q4Q735); Methylobacterium extorquens fhs (Q83WS0); Pisum sativum; Sus scrofa
   inhibitors (-): 2,4-Diamino-6-(3,4-dichlorophenoxy)-quinazoline; 2,4-Diamino-6-benzyl-5-(3-phenylpropyl)-pyrimidine; 5,10-CO-THF; Methotrexate
2. ATP + Acetate <-> ADP + Acetyl phosphate
   acetate kinase (EC 2.7.2.1): Enterococcus faecalis ackA (Q833H0); Escherichia coli ackA (P0A6A3); Lactococcus lactis subsp. cremoris; Lactococcus lactis subsp. lactis; Methanosarcina thermophila ackA (P38502)
   carbamate kinase (EC 2.7.2.2): Enterococcus faecalis arcC1 (P0A2X7), arcC2 (P59625)
   propionate kinase (EC 2.7.2.15): Salmonella typhimurium tdcD (O06961)
   activators (+): Guanidium chloride
   inhibitors (-): Adenosine 5-O-(3-thiotriphosphate); CrATP
   cofactors: Mg2+
3. ATP + Coenzyme A + Acetate <-> Diphosphate + AMP + Acetyl-CoA
   acetate---CoA ligase (EC 6.2.1.1): Bacillus subtilis acsA (P39062); Escherichia coli acs (P27550), acs (Q8FAY8), acs (Q8X5T5); Methanothermobacter thermautotrophicus; Methanothrix thermoacetophila acsA (A0B8F1); Saccharomyces cerevisiae ACS2 (P52910), ACS1 (Q01574); Salmonella enterica acs (Q8ZKF6)
   propionate---CoA ligase (EC 6.2.1.17): Ralstonia solanacearum prpE (Q8XZ86); Salmonella enterica
   cofactors: Mg2+
4. Pyruvate + ATP + Hydrogencarbonate <-> ADP + Phosphate + Oxaloacetate
   pyruvate carboxylase (EC 6.4.1.1): Bacillus thermodenitrificans pycA (Q05FZ3); Homo sapiens PC (P11498); Mustela vison; Saccharomyces cerevisiae PYC1 (P11154)
   activators (+): Acetyl-CoA; K+
   cofactors: Mg2+
5. ATP + Acetyl-CoA + Hydrogencarbonate <-> ADP + Phosphate + Malonyl-CoA
   acetyl-CoA carboxylase (EC 6.4.1.2): Alopecurus myosuroides; Elaeis guineensis; Escherichia coli accD (P0A9Q5), accA (P0ABD5), accB (P0ABD8), accC (P24182); Festuca rubra; Gallus gallus ACAC (P11029); Homo sapiens ACACB (O00763), ACACA (Q13085); Rattus norvegicus Acacb (Q1HEC0); Zea mays
   biotin carboxylase (EC 2.1.3.15 6.3.4.14): Mycobacterium tuberculosis accD4 (O53578), accE5 (P96886), accA3 (P96890), accD5 (P9WQH7)
   activators (+): Citrate
   inhibitors (-): Fluazifop; Moiramide B; Palmitoyl-CoA; Quizalofop
   cofactors: Biotin; Mg2+
6. ATP + Hydrogencarbonate + Propanoyl-CoA <-> ADP + Phosphate + (S)-2-Methyl-3-oxopropanoyl-CoA
   propionyl-CoA carboxylase (EC 6.4.1.3): Homo sapiens PCCA (P05165), PCCB (P05166)
   acetyl-CoA carboxylase (EC 6.4.1.2): Alopecurus myosuroides; Festuca rubra; Zea mays
7. NAD+ + L-Malate <-> NADH + H+ + Oxaloacetate
   malate dehydrogenase (EC 1.1.1.37): Aquaspirillum arcticum mdh (Q9ZF99); Bos taurus MDH2 (Q32LG3); Comamonas testosteroni; Corynebacterium glutamicum mdh (Q8NN33); Cryptococcus neoformans; Echinococcus granulosus; Escherichia coli mdh (P61889); Helicobacter pylori; Homo sapiens MDH1 (P40925); Methanocaldococcus jannaschii comC (Q58820), mdh (Q60176); Methanospirillum hungatei Mhun_1155 (Q2FPC3); Methanothermobacter thermautotrophicus; Methanothermus fervidus mdh (P16142); Mycobacterium bovis mdh (A1KI28); Mycobacterium tuberculosis mdh (P9WK13); Pisum sativum; Plasmodium falciparum Q6VVP7; Saccharomyces cerevisiae MDH2 (P22133); Schistosoma mansoni P37227; Sphyraena idiastes cMDH-S (Q90YZ9); Spinacia oleracea; Sus scrofa MDH2 (P00346), MDH1 (P11708); Talaromyces emersonii mdh1 (Q8TG27), mdh1 (Q8X1C8); Thermosulfidibacter takaii mdh (A0A0S3QTC6); Thermus thermophilus mdh (P10584); Triticum aestivum Q6XEB8; Zea mays
   malate dehydrogenase (NADP+) (EC 1.1.1.82): Escherichia coli; Zea mays P15719
   malate dehydrogenase [NAD(P)+] (EC 1.1.1.299): Methanothermobacter thermautotrophicus mdh (D9PVI7)
   L-lactate dehydrogenase (EC 1.1.1.27): Geobacillus stearothermophilus; Homo sapiens
   inhibitors (-): 2-Oxoglutarate; ADP; Gossypol; Heparin; Hycanthone; Malate
8. L-Malate <-> H2O + Fumarate
   fumarate hydratase (EC 4.2.1.2): Arabidopsis thaliana FUM1 (P93033), FUM2 (Q9FI53); Corynebacterium glutamicum fumC (Q8NRN8); Escherichia coli fumC (P05042), fumA (P0AC33), fumB (P14407), fumC (Q8FHA7), fumC (Q8X769); Helicobacter pylori; Homo sapiens FH (P07954); Mycobacterium bovis; Mycobacterium smegmatis; Mycobacterium tuberculosis fumC (P9WN93); Penicillium chrysogenum; Pisum sativum; Rattus norvegicus Fh (P14408); Saccharomyces cerevisiae FUM1 (P08417); Sus scrofa FH (P10173); Thermus thermophilus
   activators (+): Asparagine; Glucose 6-phosphate; Glutamine; Oxaloacetate; Pyruvate
   inhibitors (-): 2-Oxoglutarate; ADP; ATP; Acetyl-CoA; Citrate; Coenzyme A; D-Malate; D-Tartrate; GDP; GTP; Glucose 6-phosphate; Oxaloacetate; Phosphate; Phosphoenolpyruvate; Pyromellitate; Pyruvate; S-2,3-dicarboxyaziridine; Succinate; meso-Tartrate
   cofactors: [4Fe-4S] cluster
9. L-Malate + Succinyl-CoA <-> Succinate + L-Malyl-CoA
10. Succinate + Ubiquinone <-> Fumarate + Ubiquinol
   succinate dehydrogenase (ubiquinone) (EC 1.3.5.1): Escherichia coli Q1REK2
   inhibitors (-): Malonate; Oxaloacetate
11. ATP + Coenzyme A + Citrate <-> ADP + Phosphate + (3S)-Citryl-CoA
12. ATP + Coenzyme A + Citrate <-> ADP + Phosphate + Acetyl-CoA + Oxaloacetate
   ATP citrate synthase (EC 2.3.3.8): Homo sapiens
13. Citrate <-> H2O + cis-Aconitate
   aconitate hydratase (EC 4.2.1.3): Bacillus cereus; Bos taurus; Escherichia coli acnA (P25516), acnB (P36683); Helicobacter pylori; Rattus norvegicus Aco1 (Q63270), Aco2 (Q9ER34); Sulfolobus acidocaldarius aceA (Q4J6V4), acnA (Q4J9H0); Trypanosoma brucei brucei ACO (Q9NJQ8)
   inhibitors (-): Fluorocitrate; Tricarballylate; trans-Aconitate
   cofactors: [4Fe-4S] cluster
14. NADP+ + Isocitrate <-> H+ + NADPH + CO2 + 2-Oxoglutarate
   isocitrate dehydrogenase (NADP+) (EC 1.1.1.42): Acidithiobacillus thiooxidans; Archaeoglobus fulgidus icd (O29610), icd (P08200); Bacillus subtilis icd (P39126); Bifidobacterium longum; Bos taurus IDH1 (Q9XSG3); Escherichia coli icd (O29610), icd (P08200); Halobacterium volcanii icd (D4GU92); Homo sapiens IDH1 (O75874), IDH2 (P48735); Mycobacterium tuberculosis; Oryctolagus cuniculus IDH1 (G1SI20); Pisum sativum Q6R6M7; Plasmodium falciparum PF3D7_1345700 (Q8I6T2); Rattus norvegicus Idh2 (P56574); Rattus rattus Idh1 (P41562), Idh2 (P56574); Rhodomicrobium vannielii Rvan_1989 (E3I1D3); Saccharomyces cerevisiae IDP1 (P21954), IDP2 (P41939); Streptococcus suis; Streptomyces lividans; Sulfolobus solfataricus; Sus scrofa IDH2 (P33198); Teladorsagia circumcincta; Yarrowia lipolytica YALI0_F04095g (Q6C2Y4); Zea mays
   activators (+): Fab ID7; L-Aspartate; L-Glutamate; L-Glutamine; Magnesium chloride; Mg2+; Mn2+
   inhibitors (-): ATP; Adenosine 2',5'-bisphosphate; Ca2+; Citrate; Fab ID7; Fumarate; L-Glutamine; NAD+; NADH; Oxaloacetate; Reduced glutathione; Succinate; Tricarballylate; cis-Aconitate; trans-Aconitate
   cofactors: Cd2+; Co2+; Mg2+; Mn2+; Zn2+
15. Isocitrate <-> H2O + cis-Aconitate
   aconitate hydratase (EC 4.2.1.3): Bacillus cereus; Escherichia coli acnA (P25516), acnB (P36683); Mycobacterium bovis; Mycobacterium smegmatis acnA (A0QX20); Mycobacterium tuberculosis; Trypanosoma brucei brucei ACO (Q9NJQ8)
   cofactors: [4Fe-4S] cluster
16. L-Citramalyl-CoA <-> Pyruvate + Acetyl-CoA
   malyl-CoA lyase (EC 4.1.3.24): Haloarcula marismortui aceB (Q5V0X0), citE1 (Q5V463)
   cofactors: Mg2+
17. NADP+ + Coenzyme A + 3-Oxopropanoate <-> H+ + NADPH + Malonyl-CoA
18. H+ + NADPH + 3-Oxopropanoate <-> NADP+ + 3-Hydroxypropanoate
   alcohol dehydrogenase (NADP+) (EC 1.1.1.2): Sus scrofa
   Succinic semialdehyde reductase (EC 1.1.1.n11): Metallosphaera sedula
19. (R)-2-Methyl-3-oxopropanoyl-CoA <-> Succinyl-CoA
   methylmalonyl-CoA mutase (EC 5.4.99.2): Homo sapiens MMUT (P22033); Propionibacterium freudenreichii subsp. shermanii mutA (P11652), mutB (P11653)
   cofactors: Coenzyme B12
20. (R)-2-Methyl-3-oxopropanoyl-CoA <-> (S)-2-Methyl-3-oxopropanoyl-CoA
   methylmalonyl-CoA epimerase (EC 5.1.99.1): Rattus norvegicus
   cofactors: Co2+
21. NADP+ + Propanoyl-CoA <-> H+ + NADPH + Acryloyl-CoA
   acrylyl-CoA reductase (NADPH) (EC 1.3.1.84): Sulfolobus tokodaii STK_04800 (Q975C8)
22. Glyoxylate + Propanoyl-CoA <-> L-erythro-3-Methylmalyl-CoA
   malyl-CoA lyase (EC 4.1.3.24): Haloarcula marismortui aceB (Q5V0X0), citE1 (Q5V463); Rhodobacter sphaeroides mcl1 (Q3J5L6)
   cofactors: Mg2+
23. NAD+ + (S)-3-Hydroxybutanoyl-CoA <-> NADH + H+ + Acetoacetyl-CoA
   3-hydroxyacyl-CoA dehydrogenase (EC 1.1.1.35): Escherichia coli fadA (P21151), fadB (P21177); Homo sapiens HSD17B10 (Q99714); Rattus norvegicus
   3-hydroxy-2-methylbutyryl-CoA dehydrogenase (EC 1.1.1.178): Rattus norvegicus
24. (S)-3-Hydroxybutanoyl-CoA <-> H2O + Crotonoyl-CoA
   3-hydroxypropionyl-CoA dehydratase (EC 4.2.1.116): Metallosphaera sedula atpA (A4Y189)
   enoyl-CoA hydratase (EC 4.2.1.17): Arabidopsis thaliana; Bos taurus ECHS1 (Q58DM8); Homo sapiens ECHS1 (P30084), EHHADH (Q08426)
   inhibitors (-): Acetoacetyl-CoA
25. 3-Hydroxypropanoyl-CoA <-> H2O + Acryloyl-CoA
   3-hydroxypropionyl-CoA dehydratase (EC 4.2.1.116): Metallosphaera sedula atpA (A4Y189)
   enoyl-CoA hydratase (EC 4.2.1.17): Homo sapiens ECHS1 (P30084)
26. ADP + Phosphate + 3-Hydroxypropanoyl-CoA <-> ATP + Coenzyme A + 3-Hydroxypropanoate
27. 4-Hydroxybutyryl-CoA <-> H2O + Vinylacetyl-CoA
28. H2O + Oxidized ferredoxin + Carbon monoxide <-> CO2 + Reduced ferredoxin
29. NAD+ + 5-Methyltetrahydrofolate <-> NADH + H+ + 5,10-Methylenetetrahydrofolate
   methylenetetrahydrofolate reductase [NAD(P)H] (EC 1.5.1.20): Arabidopsis thaliana MTHFR1 (Q9SE60); Escherichia coli metF (P0AEZ1); Leishmania major LMJF_36_6390 (Q4Q0B9); Saccharomyces cerevisiae
   cofactors: FAD
30. H+ + NADPH + Succinate semialdehyde <-> NADP+ + 4-Hydroxybutanoate
   alcohol dehydrogenase (NADP+) (EC 1.1.1.2): Homo sapiens AKR1A1 (P14550); Sus scrofa
   With NAD(+) or NADP(+) as acceptor (EC 1.1.1): Homo sapiens AKR7A2 (O43488); Rattus norvegicus Akr7a3 (P38918), Akr7a2 (Q8CG45)
   Succinic semialdehyde reductase (EC 1.1.1.n11): Arabidopsis thaliana GLYR2 (F4I907); Homo sapiens AKR7A2 (O43488); Metallosphaera sedula; Mus musculus Akr7a2 (Q8CG76); Rattus norvegicus Akr7a3 (P38918)
   Oxidoreductases (EC 1): Rattus norvegicus Akr7a3 (P38918)
   inhibitors (-): 4-Hydroxybenzaldehyde; Citrate; N-Formylglycine; Succinate; Tartrate
31. Phosphate + Acetyl-CoA <-> Coenzyme A + Acetyl phosphate
   phosphate acetyltransferase (EC 2.3.1.8): Escherichia coli pta (P0A9M8); Lactococcus lactis subsp. cremoris; Lactococcus lactis subsp. lactis; Methanosarcina thermophila pta (P38503)
   phosphate butyryltransferase (EC 2.3.1.19): Clostridium acetobutylicum
32. 2 Acetyl-CoA <-> Coenzyme A + Acetoacetyl-CoA
   acetyl-CoA C-acetyltransferase (EC 2.3.1.9): Arabidopsis thaliana PED1 (Q56WD9); Candida tropicalis PACTA (Q12598); Clostridium acetobutylicum thlA (P45359); Enterococcus faecalis EF_1364 (Q835L3), mvaE (Q9FD70); Helianthus annuus; Homo sapiens ACAT1 (P24752); Rattus norvegicus Acat1 (P17764), Acat2 (Q5XI22); Rhizobium sp. (Cicer); Sus scrofa LCTHIO (Q9TUF6); Thermus thermophilus; Zoogloea ramigera
   acetyl-CoA C-acyltransferase (EC 2.3.1.16): Candida tropicalis P33290; Escherichia coli fadA (P21151), fadB (P21177); Helianthus annuus; Mycobacterium tuberculosis fadA5 (I6XHI4), fadA6 (I6XHJ3); Rattus norvegicus Acaa1b (P07871), Scp2 (P11915), Acaa2 (P13437), Acaa1a (P21775)
   [acyl-carrier-protein] S-acetyltransferase (EC 2.3.1.38): Streptomyces collinus
   activators (+): K+; KCl; NaCl
   cofactors: Mg2+
33. Phosphate + Oxaloacetate <-> Phosphoenolpyruvate + H2O + CO2
   phosphoenolpyruvate carboxylase (EC 4.1.1.31): Acholeplasma laidlawii; Arabidopsis thaliana PPC1 (Q9MAH0); Brassica napus C7DY59; Cucumis sativus; Escherichia coli ppc (P00864); Flaveria pringlei PPCA1 (Q01647); Flaveria trinervia PPCA (P30694), PPCC (Q9FV65), PPCB (Q9FV66); Methanothermobacter thermautotrophicus ppcA (O27026); Methanothermus sociabilis; Ricinus communis; Sorghum bicolor P15804, PEPC (P29195); Triticum aestivum; Zea mays PEP1 (P04711), PEP4 (P51059), Ppc1C (Q9SAZ6)
   activators (+): Acetyl-CoA; D-Glucose 6-phosphate; Fructose 6-phosphate; Glucose 6-phosphate; Glycerol 3-phosphate; Glycine; Mg2+
   inhibitors (-): 1-Hydroxycyclopropane carboxylic acid; Aspartate; Glutamate; Isocitrate; L-Aspartate; L-Glutamate; L-Malate; L-Phospholactate; Malate; Quercetin; Rutin; Succinate
   cofactors: Mg2+; Mn2+
34. L-Malyl-CoA <-> Acetyl-CoA + Glyoxylate
   malyl-CoA lyase (EC 4.1.3.24): Haloarcula marismortui aceB (Q5V0X0), citE1 (Q5V463); Rhodobacter sphaeroides mcl1 (Q3J5L6)
   cofactors: Mg2+
35. ATP + Coenzyme A + Succinate <-> ADP + Phosphate + Succinyl-CoA
   succinate---CoA ligase (ADP-forming) (EC 6.2.1.5): Columba livia SUCLG1 (Q9YGD2), SUCLA2 (Q9YI37); Escherichia coli; Mycobacterium bovis; Mycobacterium smegmatis; Mycobacterium tuberculosis
36. NAD+ + Succinate <-> NADH + H+ + Fumarate
   fumarate reductase (NADH) (EC 1.3.1.6): Klebsiella pneumoniae KPK_2907 (B5XRB0)
   cofactors: FAD; Riboflavin-5-phosphate
37. FAD + Succinate <-> Fumarate + FADH2
   succinate dehydrogenase (ubiquinone) (EC 1.3.5.1): Rattus norvegicus; Shewanella frigidimarina fccA (P0C278), fccA (Q07WU7)
38. (3S)-Citryl-CoA <-> Acetyl-CoA + Oxaloacetate
39. Pyruvate + ATP + Phosphate <-> Phosphoenolpyruvate + Diphosphate + AMP
   pyruvate, phosphate dikinase (EC 2.7.9.1): Arabidopsis thaliana PPDK (O23404); Clostridium symbiosum ppdK (P22983); Entamoeba histolytica PPDK (P37213); Flaveria bidentis Q39735; Flaveria brownii PPDK (Q39734); Miscanthus x giganteus C4ppdk1 (Q7XJK1); Saccharum hybrid; Triticum aestivum Q7XYB5; Zea mays PPDK1 (P11155)
   activators (+): K+; Mg2+; NH4+
   cofactors: Mg2+; NH4+
40. Pyruvate + ATP + H2O <-> Phosphoenolpyruvate + Phosphate + AMP
   pyruvate kinase (EC 2.7.1.40): Oncorhynchus mykiss PK (Q98TA0)
   pyruvate, water dikinase (EC 2.7.9.2): Escherichia coli ppsA (P23538); Pyrococcus furiosus ppsA (P42850)
   cofactors: Mg2+; Mn2+
41. L-erythro-3-Methylmalyl-CoA <-> H2O + Mesaconyl-CoA
42. H2O + Crotonoyl-CoA <-> 3-Hydroxybutanoyl-CoA
   3-hydroxyoctanoyl-[acyl-carrier-protein] dehydratase (EC 4.2.1.59): Homo sapiens FASN (P49327)
   enoyl-CoA hydratase (EC 4.2.1.17): Bos taurus ECHS1 (Q58DM8); Homo sapiens ECHS1 (P30084), CDYL (Q9Y232); Mycobacterium tuberculosis htdZ (P9WNP3)
   crotonobetainyl-CoA hydratase (EC 4.2.1.149): Escherichia coli caiD (P31551)
   short-chain-enoyl-CoA hydratase (EC 4.2.1.150): Clostridium acetobutylicum crt (P52046)
43. Vinylacetyl-CoA <-> Crotonoyl-CoA
44. NADP+ + 5,10-Methylenetetrahydrofolate <-> H+ + NADPH + 5,10-Methenyltetrahydrofolate
   methylenetetrahydrofolate dehydrogenase (NADP+) (EC 1.5.1.5): Escherichia coli folD (P24186); Leishmania major Q4Q9F9; Photobacterium phosphoreum folD (P51696); Sus scrofa
   methylenetetrahydrofolate dehydrogenase (NAD+) (EC 1.5.1.15): Homo sapiens MTHFD2 (P13995)
   inhibitors (-): 3-Aminopyridine adenine dinucleotide phosphate; Diethyl pyrocarbonate; Folate; NAD+
   cofactors: Mg2+; Phosphate
45. H2O + 5,10-Methenyltetrahydrofolate <-> H+ + 10-Formyltetrahydrofolate
   methenyltetrahydrofolate cyclohydrolase (EC 3.5.4.9): Oryctolagus cuniculus; Photobacterium phosphoreum folD (P51696); Sus scrofa
   inhibitors (-): ATP; Folate; NAD+; NADP+